XMP biosynthesis via de novo pathway in Aspergillus fumigatus (strain ATCC MYA-4609 / CBS 101355 / FGSC A1100 / Af293) (Neosartorya fumigata)

Class: Purine metabolism

Sub-pathway: XMP from IMP
Step 1 of 1: Inosine-5'-monophosphate dehydrogenase, gene AFUA_2G03610, UniProt Q4WHZ9, EC 1.1.1.205
  IMP + NAD(+) + H2O = XMP + NADH + H(+) [RHEA:11708]
  Cofactors: K(+)
  Regulation: Mycophenolic acid (MPA) is a non-competitive inhibitor that prevents formation of the closed enzyme conformation by binding to the same site as the amobile flap. In contrast, mizoribine monophosphate (MZP) is a competitive inhibitor that induces the closed conformation. MPA is a potent inhibitor of mammalian IMPDHs but a poor inhibitor of the bacterial enzymes. MZP is a more potent inhibitor of bacterial IMPDH.
  Location: Cytoplasm
  Function: Catalyzes the conversion of inosine 5'-phosphate (IMP) to xanthosine 5'-phosphate (XMP), the first committed and rate-limiting step in the de novo synthesis of guanine nucleotides, and therefore plays an important role in the regulation of cell growth.
  Evidence for the pathway: by sequence model
